Compound: (3R)-Citramalyl-CoA
KEGG compound C20746
Also called: D-Citramalyl-CoA; (R)-Citramalyl-CoA

Properties
  Formula: C26H42N7O20P3S
  Exact mass: 897.1418
  Mol weight: 897.6329

Reactions
  Succinyl-CoA + (R)-2-Methylmalate <=> Succinate + (3R)-Citramalyl-CoA (R10640, EC 2.8.3.20)
  (3R)-Citramalyl-CoA <=> Acetyl-CoA + Pyruvate (R10674, EC 4.1.3.46)

Cross-references
  PubChem: 254741214
